L-galactose 1-phosphate phosphatase (VTC4, UniProt Q9M8S8)

Organism: Arabidopsis thaliana
Cofactors: Magnesium
EC: 3.1.3.93

Reactions catalysed:
L-galactose 1-phosphate + Water => L-Galactose + Phosphate

Function:
L-galactose 1-phosphate phosphatase is an enzyme found in the cytosol that catalyzes a reaction in ascorbate metabolism whereby L-galactose 1-phosphate is converted into L-galactose. It requires magnesium ion as a cofactor.